 Ni2+ / Co2+ / Mg2+ transporter (Magnesium transport protein corA, corA, UniProt P0ABI4)

Organism: Escherichia coli K-12

Transport
Magnesium: Periplasmic Space => Cytosol; transporter in Inner Membrane

Function
Involved in cobalt ion transmembrane transporter activity. Mediates influx of magnesium ions. Can also mediate cobalt and manganese uptake.